A compound

## Properties
- Formula: C10H13Cl3
- Exact mass: 238.0083
- Mol weight: 239.56

The compound described above: Plocamene E
KEGG compound C17108

## Cross-references
- CAS: 63866-51-3
- PubChem: 96023581
- ChEBI: 80934
- KNApSAcK: C00010464
- NIKKAJI: J19.604E
